A drug group

## Class
  Other

The drug group described above: Amino acid
KEGG drug group DG01672

## Members
  C00152  L-Asparagine
  D00007  Glutamic acid (USP); L-Glutamic acid (JP18)
  D00011  Glycine (JP18/USP)  <US>
  D00012  Alanine (USP); L-Alanine (JP18)
  D00013  Aspartic acid (USP/INN); L-Aspartic acid (JP18)
  D00015  Glutamine (USP); L-Glutamine (JP18)  <JP/US>
  D00016  Serine (USP); L-Serine (JP18)
  D00019  Methionine (USP); L-Methionine (JP18)
  D00020  Tryptophan (USP/INN); L-Tryptophan (JP18)
  D00021  Phenylalanine (USP/INN); L-Phenylalanine (JP18)
  D00022  Tyrosine (USP/INN); L-Tyrosine (JP18)
  D00026  L-Cysteine (JP18)  <JP>
  D00030  Leucine (USP); L-Leucine (JP18)
  D00032  Histidine (USP/INN); L-Histidine (JP18)
  D00035  Proline (USP); L-Proline (JP18)
  D00039  Valine (USP); L-Valine (JP18)
  D00041  Threonine (USP); L-Threonine (JP18)
  D00058  gamma-Aminobutyric acid (JAN)  <JP>
  D00065  Isoleucine (USP); L-Isoleucine (JP18)
  D02304  Lysine (USAN/INN)
  D02982  Arginine (USP/INN); L-Arginine (JP18)
  D03636  Cystine (USAN/INN); L-Cystine (JP18)
  D04958  L-Isoleucine, L-leucine and L-valine (JP18)  <JP>
  D06121  Thyroxine I 125 (USAN)
  D07561  beta-Alanine
  D07706  L-Citrulline (DCF)
  D08302  Ornithine (INN)
